DTTP biosynthesis in Corynebacterium efficiens (strain DSM 44549 / YS-314 / AJ 12310 / JCM 11189 / NBRC 100395)

Class: Pyrimidine metabolism

Member: Thymidylate synthase, gene thyA (CE0919), UniProt Q8FR47, EC 2.1.1.45
  dUMP + (6R)-5,10-methylene-5,6,7,8-tetrahydrofolate = 7,8-dihydrofolate + dTMP [RHEA:12104]
  Location: Cytoplasm
  Function: Catalyzes the reductive methylation of 2'-deoxyuridine-5'-monophosphate (dUMP) to 2'-deoxythymidine-5'-monophosphate (dTMP) while utilizing 5,10-methylenetetrahydrofolate (mTHF) as the methyl donor and reductant in the reaction, yielding dihydrofolate (DHF) as a by-product. This enzymatic reaction provides an intracellular de novo source of dTMP, an essential precursor for DNA biosynthesis.
  Evidence for the pathway: by sequence model
Member: Flavin-dependent thymidylate synthase, gene thyX (CE1865), UniProt Q8RQM9, EC 2.1.1.148
  dUMP + (6R)-5,10-methylene-5,6,7,8-tetrahydrofolate + NADPH + H(+) = dTMP + (6S)-5,6,7,8-tetrahydrofolate + NADP(+) [RHEA:29043]
  Cofactors: FAD
  Function: Catalyzes the reductive methylation of 2'-deoxyuridine-5'-monophosphate (dUMP) to 2'-deoxythymidine-5'-monophosphate (dTMP) while utilizing 5,10-methylenetetrahydrofolate (mTHF) as the methyl donor, and NADPH and FADH(2) as the reductant.
  Evidence for the pathway: by sequence model
